NF-kappaB inhibitor [cytosol]
Signalling relations curated in SPIKE. Organism: Homo sapiens.
NF-kappaB inhibitor [cytosol]. Matched to Reactome Phospho-NF-kappaB Inhibitor [cytosol]

Family with members: NFKBIB, NFKBIA